regulator of cell cycle RGCC
KEGG ortholog K26108
Symbol: RGCC, RGC32

[Pathways]
Regulation of actin cytoskeleton (map04810)

[Genes in model organisms]
Homo sapiens (human): RGCC
Mus musculus (house mouse): Rgcc
Rattus norvegicus (rat): Rgcc, Rgccl1
Danio rerio (zebrafish): si:dkey-27i16.2, rgcc

[Cross-references]
GO: 0070412

[References]
Badea T et al. RGC-32 increases p34CDC2 kinase activity and entry of aortic smooth muscle cells into S-phase. J Biol Chem 277:502-8 (2002) PMID:11687586
